A drug group

Class
Vitamin and mineral

This drug group is Chelator.
KEGG drug group DG01692

Members
Iron chelator
DG01159  Deferoxamine
D03670  Deferoxamine (USAN)
D01186  Deferoxamine mesylate (USP); Deferoxamine mesilate (JP18)  <JP/US>
D07780  Deferoxamine hydrochloride (USAN)
D07416  Deferiprone (USAN/INN)  <US>
D03669  Deferasirox (JAN/USAN/INN)  <JP/US>
DG01736  Deferitazole
D10388  Deferitazole (USAN/INN)
D10389  Deferitazole Magnesium (USAN)
D08899  Deferitrin (USAN/INN)
Trientine
D00736  Trientine hydrochloride (JP18/USP)  <JP/US>
D11649  Trientine tetrahydrochloride (USAN)  <US>
Thiomolibdic acid
D12485  Tiomolibdic acid (INN)
D09681  Tiomolibdate diammonium (USAN)
D11915  Tiomolibdate choline (JAN/USAN)
Penicillamine
D00496  Penicillamine (JAN/USP/INN)  <JP/US>
D08330  Penicillamine hydrochloride
Edetate
D00052  Edetic acid (NF/INN)
D00571  Edetate calcium disodium anhydrous (USP)
D01802  Edetate disodium (USP); Disodium edetate hydrate (JP18)
D03943  Edetate calcium disodium (USP); Calcium sodium edetate hydrate (JP18); Sodium calcium edetate (INN)  <JP/US>
D03944  Edetate dipotassium (USAN)
D03945  Disodium edetate
D03946  Edetate sodium (USAN)
D03947  Edetate trisodium (USAN)
D07934  Edetate calcium disodium
D07935  Dicobalt edetate (INN)
D05419  Pentetate calcium trisodium (JAN/USAN); Calcium trisodium pentetate (INN)  <JP/US>
